# Prune/Nm23-H1 complex

Organism: Homo sapiens
Source: CORUM
Purification: experimental interaction detection
Reference: PMID 14998490

Subunits (2):
- NME1 (NME/NM23 nucleoside diphosphate kinase 1): Nucleoside diphosphate kinase A
- PRUNE1 (prune exopolyphosphatase 1): Exopolyphosphatase PRUNE1

Functions: cell motility
